Kinetic measurements of one enzymatic reaction
Also curated for: Neurospora crassa EC 1.13.12.16 nitronate monooxygenase (PMID 15582992); Neurospora crassa EC 1.13.12.16 nitronate monooxygenase (PMID 9501443).

Reaction: 0.5 O2 + 1-Nitropropane <-> Propanal + Nitrite (SABIO-RK)
MetaNetX Reaction: MNXR172935